Complex: Polycomb repressive complex 1 (PRC1, hPRC-H)
Species: Homo sapiens
Database: CORUM
Description: Polycomb repressive complexes are required to maintain the transcriptionally repressive state of many genes, including Hox genes, throughout development. PcG PRC1 complex acts via chromatin remodeling and modification of histones. hPRC-H apparently represents not a single complex but rather a mixture of highly related complexes, here exemplified by the M33F and Bmi1F M2 eluates. The identified beta-tubulin may be a contaminant, it needs more characterization. Since the authors did not specify HSP70, we used isoform HSPA1A.
Functions: nucleus; DNA topological change; protein methylation; protein hydroxylation; RNA biosynthetic process; negative regulation of DNA-templated transcription; chromosome organization
Cell line: HeLa cells
Purification: affinity chromatography technology; western blot
Reference: PMID 12167701

Subunits (12):
- SMARCA5 (SNF2 related chromatin remodeling ATPase 5): SWI/SNF-related matrix-associated actin-dependent regulator of chromatin subfamily A member 5
- BMI1 (BMI1 proto-oncogene, polycomb ring finger): Polycomb complex protein BMI-1
- RNF2 (ring finger protein 2): E3 ubiquitin-protein ligase RING2
- RING1 (ring finger protein 1): E3 ubiquitin-protein ligase RING1
- PHC2 (polyhomeotic homolog 2): Polyhomeotic-like protein 2
- PHC3 (polyhomeotic homolog 3): Polyhomeotic-like protein 3
- CBX4 (chromobox 4): E3 SUMO-protein ligase CBX4
- PHC1 (polyhomeotic homolog 1): Polyhomeotic-like protein 1
- SCMH1 (Scm polycomb group protein homolog 1): Polycomb protein SCMH1
- CBX2 (chromobox 2): Chromobox protein homolog 2
- HSPA1A (heat shock protein family A (Hsp70) member 1A): Heat shock 70 kDa protein 1A
- CBX8 (chromobox 8): Chromobox protein homolog 8
